Creatine kinase S-type, mitochondrial (gene CKMT2, UniProt P17540, HMDBP00719, locus 5q13.3); also called Basic-type mitochondrial creatine kinase, Mib-CK, S-MtCK, Sarcomeric mitochondrial creatine kinase

Organism: Homo sapiens
Type: enzyme
EC: 2.7.3.2
Location: Peripheral membrane protein; Mitochondrion inner membrane; Intermembrane side
General function: Involved in kinase activity
Specific function: Reversibly catalyzes the transfer of phosphate between ATP and various phosphogens (e.g. creatine phosphate). Creatine kinase isoenzymes play a central role in energy transduction in tissues with large, fluctuating energy demands, such as skeletal muscle, heart, brain and spermatozoa.
Domains: ATP-gua_Ptrans (PF00217), ATP-gua_PtransN (PF02807)

Reactions
reaction R01881 (experimental data)

Associated metabolites
Creatine (PMID 17139284, 17016423, 10567223, 8399219, 9642223, 1731757); Adenosine triphosphate; ADP; Phosphocreatine

Pathways
Arginine and proline metabolism (map00330)

Gene Ontology
Biological process: creatine metabolic process; muscle contraction; cellular nitrogen compound metabolic process
Cellular component: mitochondrial inner membrane
Function: kinase activity; transferase activity, transferring phosphorus-containing groups; transferase activity; catalytic activity
Molecular function: ATP binding; creatine kinase activity

References
PMID 15489334, PMID 2324105, PMID 2914937